Curated chemical-gene interactions, Comparative Toxicogenomics Database
Organism: Bemisia tabaci

Interactions in context:
- AQP1 protein affects the transport of the compound (PMID 21146609)

Compound: Water (MeSH D014867)
